A mathematical model

Compartments: Cytoplasm (size 1)

Species
- NFkB: initial 5893.42
- SLUG: initial 7.78951e+06
- TWIST1: initial 2.00835e+08
- N0TWIST1: initial 0.96087
- SIP1: initial 2.35811e+07
- N0SIP1: initial 0.649608
- N0SLUG: initial 1.87573
- p65: initial 115567
- p50: initial 32491.6
- RNAp50: initial 104.377
- RNAp65: initial 134.993
- RNASLUG: initial 3220.82
- RNASIP1: initial 9750.35
- RNATWIST1: initial 83041.6
- N0p50: initial 1.87938
- N0p65: initial 1.90465
- N1p50: initial 0.120616
- N1p65: initial 0.0953457
- N1SIP1: initial 1.35039
- N1SLUG: initial 0.124269
- N1TWIST1: initial 1.03913

Reactions
1. p65 protein degradation: p65 => (nothing)
   rate = k1 * p65
   with k1 = 0.052506
2. SIP1 protein degradation: SIP1 => (nothing)
   rate = k1 * SIP1
   with k1 = 0.0483112
3. SLUG protein degradation: SLUG => (nothing)
   rate = k1 * SLUG
   with k1 = 0.0483112
4. TWIST1 protein degradation: TWIST1 => (nothing)
   rate = k1 * TWIST1
   with k1 = 0.0483112
5. SIP1 RNA synthesis: N1SIP1 => N1SIP1 + RNASIP1
   rate = k1 * N1SIP1
   with k1 = 730.761
6. SLUG RNA synthesis: N1SLUG => N1SLUG + RNASLUG
   rate = k1 * N1SLUG
   with k1 = 2623.13
7. TWIST RNA synthesis: N1TWIST1 => N1TWIST1 + RNATWIST1
   rate = k1 * N1TWIST1
   with k1 = 8087.99
8. NFkB binds SIP1 promoter (forward): NFkB + N0SIP1 => N1SIP1
   rate = k1 * NFkB * N0SIP1
   with k1 = 0.000890887
9. NFkB binds SIP1 promoter (backward): N1SIP1 => NFkB + N0SIP1
   rate = k1 * N1SIP1
   with k1 = 2.5257
10. NFkB binds SLUG promoter (forward): NFkB + N0SLUG => N1SLUG
   rate = k1 * NFkB * N0SLUG
   with k1 = 0.000890887
11. NFkB binds SLUG promoter (backward): N1SLUG => NFkB + N0SLUG
   rate = k1 * N1SLUG
   with k1 = 79.25
12. NFkB binds TWIST promoter (forward): NFkB + N0TWIST1 => N1TWIST1
   rate = k1 * NFkB * N0TWIST1
   with k1 = 0.000890887
13. NFkB binds TWIST promoter (backward): N1TWIST1 => NFkB + N0TWIST1
   rate = k1 * N1TWIST1
   with k1 = 4.85495
14. NFkB dimer formation (forward): p50 + p65 => NFkB
   rate = k1 * p50 * p65
   with k1 = 2.66319e-06
15. NFkB dimer formation (backward): NFkB => p50 + p65
   rate = k1 * NFkB
   with k1 = 1.69683
16. NFkB binds p50 promoter (forward): NFkB + N0p50 => N1p50
   rate = k1 * NFkB * N0p50
   with k1 = 0.902865
17. NFkB binds p50 promoter (backward): N1p50 => NFkB + N0p50
   rate = k1 * N1p50
   with k1 = 82909
18. p50 RNA synthesis: N1p50 => N1p50 + RNAp50
   rate = k1 * N1p50
   with k1 = 37.0696
19. NFkB binds p65 promoter (forward): NFkB + N0p65 => N1p65
   rate = k1 * NFkB * N0p65
   with k1 = 0.000890887
20. NFkB binds p65 promoter (backward): N1p65 => NFkB + N0p65
   rate = k1 * N1p65
   with k1 = 104.883
21. p65 RNA synthesis: N1p65 => N1p65 + RNAp65
   rate = k1 * N1p65
   with k1 = 56.2307
22. p50 protein degradation: p50 => (nothing)
   rate = k1 * p50
   with k1 = 0.0301325
23. p50 RNA degradation: RNAp50 => (nothing)
   rate = k1 * RNAp50
   with k1 = 0.1015
24. p65 RNA degradation: RNAp65 => (nothing)
   rate = k1 * RNAp65
   with k1 = 0.107848
25. SIP1 RNA degradation: RNASIP1 => (nothing)
   rate = k1 * RNASIP1
   with k1 = 0.101208
26. SLUG RNA degradation: RNASLUG => (nothing)
   rate = k1 * RNASLUG
   with k1 = 0.101208
27. TWIST1 RNA degradation: RNATWIST1 => (nothing)
   rate = k1 * RNATWIST1
   with k1 = 0.101208
28. p50 protein synthesis: RNAp50 => RNAp50 + p50
   rate = k1 * RNAp50
   with k1 = 9.38
29. p65 protein synthesis: RNAp65 => RNAp65 + p65
   rate = k1 * RNAp65
   with k1 = 44.95
30. SIP1 protein synthesis: RNASIP1 => RNASIP1 + SIP1
   rate = k1 * RNASIP1
   with k1 = 116.84
31. SLUG protein synthesis: RNASLUG => RNASLUG + SLUG
   rate = k1 * RNASLUG
   with k1 = 116.84
32. TWIST1 protein synthesis: RNATWIST1 => RNATWIST1 + TWIST1
   rate = k1 * RNATWIST1
   with k1 = 116.84
33. p50 RNA constitutive synthesis: (nothing) => RNAp50
   rate = Constant_flux__irreversible(v)
   with v = 6.12305
34. p65 RNA constitutive synthesis: (nothing) => RNAp65
   rate = Constant_flux__irreversible(v)
   with v = 9.19739

Functions
- Constant_flux__irreversible(v) = v

This is Lopes2025 - NFkB model in Breast Cancer (BioModels MODEL2508260001).

Publication: doi:10.1101/2024.07.10.602798

Model for the activation of SLUG, SIP1, TWIST1, and NF-κB (subunits p50 and p65). The model exhibits two stationary states (bistability), each corresponding to the gene expression profiles we determined from HER2+ and TNBC breast cancer cell lines.